EC 3.4.21.76: myeloblastin

Other names: leukocyte proteinase 3; proteinase 3; Wegener's autoantigen
Class: Hydrolases (EC 3.-.-.-) > Acting on peptide bonds (peptidases) (EC 3.4.-.-) > Serine endopeptidases (EC 3.4.21.-)
Reaction catalysed:
- Hydrolysis of proteins, including elastin, by preferential cleavage: -Ala-|-Xaa- > -Val-|-Xaa-
Comments:
- Not inhibited by secretory leukocyte proteinase inhibitor.
- Belongs to peptidase family S1.

Swiss-Prot proteins (2 in 2 organisms):
- Homo sapiens (Human): PRTN3 (P24158)
- Mus musculus (Mouse): Prtn3 (Q61096)
